# fluoroacetyl-CoA thioesterase
KEGG ortholog K18700
Symbol: flK
EC: 3.1.2.29
